Escherichia coli Alpha-Hemolysin HlyA Induces Host Cell Polarity Changes, Epithelial Barrier Dysfunction and Cell Detachment in Human Colon Carcinoma Caco-2 Cell Model via PTEN-Dependent Dysregulation of Cell Junctions
Escherichia coli Alpha-Hemolysin HlyA Induces Host Cell Polarity Changes, Epithelial Barrier Dysfunction and Cell Detachment in Human Colon Carcinoma Caco-2 Cell Model via PTEN-Dependent Dysregulation of Cell Junctions. Emanuel Schulz, et al. Toxins (Basel). 2021 Aug;13(8):520. PMC8402498, F9

Canonical pathways activated in E. coli 536-infected Caco-2 monolayers. RNA-Seq of Caco-2 cells and subsequent bioinformatic pathway analysis by the Ingenuity Pathway Analysis software (IPA) revealed “Colorectal cancer metastasis signaling” to be activated after infection. The symbol legend is embedded into the figure. The dataset from the experimental infection is overlayed in a pre-existing pattern of pathways. Orange color indicates activation and blue color indicates inhibition patterns. Grey nodes indicate no sufficient data or inconsistent data for a clear prediction. The pathway was visualized using the molecule prediction tool of IPA. Dotted lines indicate that the connection is not direct, and some nodes (not depicted) might be affected in between. In this pathway analysis, following the arrows for inhibition in the Wnt pathway or for activation of cytokine-induced NF-κB pathway as well as the activation of AKT and ERK, the prediction calculation concludes in the function symbol in the nucleus. The predicted biological function in the selected pathways is indicated with the gear wheel-like symbols, pointing to migration, metastasis, anti-apoptosis, cell survival or cell proliferation.

Automatic matches of the figure's words to Homo sapiens gene names (unchecked): AN, CINN, CA1, BAS, PGF, MYC
